MNXR161385: Phospholipid: diacylglycerol acyltransferase (16:1(9Z)/16:1(9Z)/16:1(9Z))

Reaction: 1-22:6(4Z,7Z,10Z,13Z,16Z,19Z)-2-lysophosphatidylethanolamine + Triacylglycerol (16:1(9Z)/16:1(9Z)/16:1(9Z)) = Phosphatidylethanolamine(22:6(4Z,7Z,10Z,13Z,16Z,19Z)/16:1(9Z)) + 1,2-Diacyl-sn-glycerol (dihexadec-9-enoyl, n-C16:1)
Not balanced or not checked.
Compounds:
- 1-22:6(4Z,7Z,10Z,13Z,16Z,19Z)-2-lysophosphatidylethanolamine (MNXM1091658; biggM:1agpe226)
- Triacylglycerol (16:1(9Z)/16:1(9Z)/16:1(9Z)) (MNXM1094195; biggM:tag1619Z1619Z1619Z)
- Phosphatidylethanolamine(22:6(4Z,7Z,10Z,13Z,16Z,19Z)/16:1(9Z)) (MNXM1093913; biggM:pe226n31619Z)
- 1,2-Diacyl-sn-glycerol (dihexadec-9-enoyl, n-C16:1) (MNXM3774; biggM:12dgr161), C35H64O5, charge 0, SMILES CCCCCCC=CCCCCCCCC(=O)OCC(CO)OC(=O)CCCCCCCC=CCCCCCC

The same reaction in each source database:
- BiGG PLDAGAT_HDE_HDE_HDE_PE_15_c (Phospholipid: diacylglycerol acyltransferase (16:1(9Z)/16:1(9Z)/16:1(9Z))): 1-22:6(4Z,7Z,10Z,13Z,16Z,19Z)-2-lysophosphatidylethanolamine + Triacylglycerol (16:1(9Z)/16:1(9Z)/16:1(9Z)) = 1,2-Diacyl-sn-glycerol (dihexadec-9-enoyl, n-C16:1) + Phosphatidylethanolamine(22:6(4Z,7Z,10Z,13Z,16Z,19Z)/16:1(9Z))
